Nanomaterials modulating TAMs polarization for the treatment of HCC via the NFKB signaling pathway
Nanomaterials modulate tumor-associated macrophages for the treatment of digestive system tumors☆. Hao Li, et al. Bioact Mater. 2024 Jun;36(NA). PMC10965438, F7

Nanomaterials modulating TAMs polarization for the treatment of HCC via the NF-κB signaling pathway.(A) TLR. (1) Under NIR irradiation, EcNflaB-UCNPs released flaB. FlaB binds to TLR5, activates the NF-κB signaling pathway, and promotes M2-type TAM polarization to the M1-type. (2) PLDX-PMI was composed of PCN-Len NPs and p (Man-IMDQ) NRs. p (Man-IMDQ) NRs release IMDQ, promote TLR7, and then activate the NF-κB signaling pathway, promoting M2-type TAM polarization to M1-type. PCN-Len NPs released Len, thereby inhibiting VEGFR in vascular endothelial cells and reducing tumor microvessel density., (3) NPs (SOR/R848) released SOR and R848-C16. SOR causes apoptosis in HCC cells, and R848-C16 promotes TLR7, thereby promoting M2-type TAM polarization to the M1 type., (4) MOF-CpG-DMXAA promotes the cGAS-STING–NF–κB pathway through TLR4 and promotes M2-type TAM polarization to M1-type, (5) DL@NP-M-M2 pep promotes M2-type TAM polarization to M1-type via TLR2 and TLR9, regulating PPAR-γ and NF-κB(B) AMP, (1) Met@Man-MPs target M2-type TAMs via Man, releasing Met and promoting AMP production. AMP activates AMPK and initiates NF-κB-mediated transcription, promoting M2-type TAM polarization to the M1-type, (2) C60(OH)x increases Arg and Acp activities in TAMs and promotes TNF-α secretion. Acp activity may reflect changes in AMP levels(C) IKKβ. The CMCS/M-IMD-CLN released CLN through H+ ions in the TME. CMCS and M-IMD target HCC cells and M2-type TAMs, respectively, releasing SOR and IMD-0354. SOR induces the apoptosis of HCC cells. IMD-0354 inhibits IKKβ, thereby inhibiting IκB phosphorylation and NF-κB-mediated transcription and increasing the content of M1-type TAMs(D) Positive role of ROS, (1) PIONs@E6 releases IONPs, generates ROS through the Fenton reaction, and activates the NF-κB signaling pathway to promote TAM polarization to M1-type. (2) Man-IONPs target M2-type TAMs through Man, release IONPs, increase the content of ROS in cells, and promote TAM polarization to the M1 type.(E) Negative role of ROS. Nanoliposome C6-Ceramide can inhibit the ROS of macrophages, effectively reduce the number of M2-type TAMs, and increase the number of M1-type TAMs in tumor tissues. TAMs, Tumor-associated macrophages; HCC, Hepatocellular carcinoma; NF-kB, Nuclear factor-kappaB; TLR, Toll-like receptor; Near-infrared, NIR; EcNflaB-UCNPs, Lanthanide upconversion nanoparticles-conjugated engineered Escherichia coli Nissle 1917; FlaB, Flagellin B; PLDX-PMI, p (Man-IMDQ) NRs encapsulated in PCN-Len/DX hydrogel; p (Man-IMDQ) NRs, p (Mannose-imidazoquinoline) nanoregulators; IMDQ, Imidazoquinoline; PCN-Len NPs, lenvatinib-loaded nanomedicines; Len, Lenvatinib; VEGFR, Vascular endothelial growth factor receptor; NPs (SOR/R848), Nanoparticles (Sorafenib/Resiquimod); SOR, Sorafenib; R848-C16, Modified resiquimod; MOF-CpG-DMXAA, Metal-organic framework-801-cytosine-phosphate-guanine oligodeoxynucleotides −5, 6-dimethylxanthenone-4-acetic acid; cGAS, cyclic GMP-AMP synthase; STING, Stimulator of interferon genes; DL@NP-M-M2 pep, Lactide-glycolide copolymer nanoparticles to load d-lactate, and modified the DL-loaded NP with HCC membrane and M2 macrophage-binding peptide; PPAR-γ, peroxisome proliferator–activated receptor γ; STAT, Signal transducer and activator of transcription; PI3K, Phosphoinositide 3-kinase; AKT, AGC serine/threonine kinases; AMP, Adenosine monophosphate; AMPK, AMP-activated protein kinase; Met@Man-MPs, Metformin encapsulated to Mannose-cellular microparticles; Arg, Arginine; Acp, Acid phosphatase; TNF-α, Tumor Necrosis Factor-α; CLN CMCS/M-IMD-CLN, Cationic lipid-based nanoparticles o-carboxymethyl-chitosan/Mannose- Imiquimod- Cationic lipid-based nanoparticles; CLN, Cationic lipid-based nanoparticles; CMCS, O-carboxymethyl-chitosan; M-IMD, Mannose- Imiquimod- Cationic lipid-based nanoparticles; IKKα, IkappaB kinase α; IKKβ, IkappaB kinase β; IκB, NF-κB inhibitor; ROS, reactive oxygen species; PIONs@E6, Exosomes synergized with pegylated IONs loaded with chlorin E6; IONPs, Iron oxide nanoparticles; Man-IONPs, Mannose- Iron oxide nanoparticles; Man, Mannose

Possible Homo sapiens genes, matched automatically to the figure's text: TLR5, NPS, TLR7, CGAS, CD86, CD80, STAT1, STAT6, AKT2, AKT1
